MNXR187339: reaction in the MetaNetX namespace

Reaction: 2 NADH (MNXM10) + pyruvate (MNXM23) + 2 Oxidized-ferredoxins (MNXM588581) = 2 Reduced-ferredoxins (MNXM681091) + lactate (MNXM733758) + 2 NAD(+) (MNXM8)
Mass and charge balanced.
Compounds:
- NADH (MNXM10; chebi:57945), C21H27N7O14P2, charge -2, SMILES NC(=O)C1=CN([C@@H]2O[C@H](COP(=O)([O-])OP(=O)([O-])OC[C@H]3O[C@@H](N4C=NC5=C4N=CN=C5N)[C@H](O)[C@@H]3O)[C@@H](O)[C@H]2O)C=CC1
- pyruvate (MNXM23; chebi:15361), C3H3O3, charge -1, SMILES CC(=O)C(=O)[O-]
- Oxidized-ferredoxins (MNXM588581; seedM:cpd27757), Fe2S2*8, charge 6, SMILES [*][*][Fe+3]1([*][*])S[Fe+3]([*][*])([*][*])S1
- Reduced-ferredoxins (MNXM681091; seedM:cpd28082), Fe2S2*8, charge 5, SMILES [*][*][Fe+2]1([*][*])S[Fe+3]([*][*])([*][*])S1
- lactate (MNXM733758; chebi:24996), C3H5O3, charge -1, SMILES CC(O)C(=O)[O-]
- NAD(+) (MNXM8; chebi:57540), C21H26N7O14P2, charge -1, SMILES NC(=O)C1=CC=C[N+]([C@@H]2O[C@H](COP(=O)([O-])OP(=O)([O-])OC[C@H]3O[C@@H](N4C=NC5=C4N=CN=C5N)[C@H](O)[C@@H]3O)[C@@H](O)[C@H]2O)=C1
EC numbers: 1.3.1.110 (Transferred entry: 1.1.1.436)

The same reaction in each source database:
- ModelSEED rxn47229: 2 NAD + Lactate + 2 Reduced-ferredoxins = 2 NADH + Pyruvate + 2 Oxidized-ferredoxins
